eso (ZFIN:ZDB-GENE-070117-2045)
GO-CAM causal activity model. Organism: Danio rerio.

Annotated activities:
- ZDB-GENE-070117-2045 acts causally upstream of or within ear morphogenesis [PMID 9007244]